Tectochrysin
KEGG compound C11621
Also called: Techtochrysin

## Properties
* Formula: C16H12O4
* Exact mass: 268.0736
* Mol weight: 268.26

## Classification
* Lipids > PK  Polyketides > PK12 Flavonoids > PK1211 Flavones and Flavonols
* Phytochemical compounds > Flavonoids > Flavonoids > Flavones

## Cross-references
* CAS: 520-28-5
* PubChem: 13786
* ChEBI: 9426
* LIPIDMAPS: LMPK12110190
* KNApSAcK: C00003795
* J-GLOBAL: J61.252I
